# CEP164
Organism: Homo sapiens
Identifier: Q9UPV0
Protein name: Centrosomal protein of 164 kDa

Regulation collected from pathway and interaction resources:
- ATM (Serine-protein kinase ATM) activates CEP164 [RLIMS-P, SPIKE, dbPTM; PMID 18283122]
- ATR (Serine/threonine-protein kinase ATR) activates CEP164 [PhosphoSite, SPIKE, Wang, dbPTM; PMID 18283122]
- XPA (DNA repair protein complementing XP-A cells) activates CEP164 [SPIKE; PMID 19197159]
- Signalling regulators without a cited paper, each inhibits CEP164: YWHAZ [Wang]
- Phosphorylation at Ser186 by ATR [PhosphoSite, RLIMS-P, dbPTM; PMID 18283122]; ATM [PhosphoSite, RLIMS-P, dbPTM; PMID 18283122]
- Binding partners, no direction known: CCDC92 [IntAct, Lit-BM-17; PMID 22863007]; TTBK2 [HINT, IntAct, Lit-BM-17; PMID 22863007, 33961781]

Intercellular roles and location: ecm, extracellular, intracellular